Possible Homo sapiens genes, matched automatically to the figure's text: TYK2, JAK1, STAT3

Caption: IL-10R structure and signaling. IL-10R consists of two β chains (IL-10R2) and two α chains (IL-10R1). The interaction of IL-10 with IL-10R activates the JAK1/TYK2 tyrosine kinases. The JAK-STAT pathway is activated, which stimulates the transcription of genes in the cell nucleus, leading to the production of cytokines.
Paper: Cytokine Receptors—Regulators of Antimycobacterial Immune Response. Magdalena Druszczyńska, et al. Int J Mol Sci. 2022 Feb;23(3):1112. PMC8835057, F8
Pathway figure: Cytokine Receptors—Regulators of Antimycobacterial Immune Response
